Receptor: Il20ra+Il20rb+Il2rg
Organism: Mus musculus

Ligands in cell-cell communication lists:
Il2 (Interleukin-2): listed by LIANA mouse consensus